ModelSEED model template for fungi. Each reaction is followed by the functional roles that bring it into a model.

NADP + Dihydrobiochanin A <=> NADPH + 2 H+ + Biochanin A (rxn02119; conditional)
NADPH + O2 + H+ + Biochanin A <=> H2O + NADP + Dehydroferreirin (rxn04416; conditional)
NADP + 2'-Hydroxydihydrodaidzein <=> NADPH + 2 H+ + 2'-Hydroxydaidzein (rxn02784; conditional)
NADPH + O2 + H+ + Liquiritigenin <=> H2O + NADP + 6,7,4'-Trihydroxyflavanone (rxn07525; conditional)
NADPH + O2 + H+ + 6,7,4'-Trihydroxyflavanone <=> H2O + NADP + 2,6,7,4'-Tetrahydroxyisoflavanone (rxn07529; conditional)
UDP-glucose + Glycitein <=> UDP + Glycitin (rxn07532; conditional)
Malonyl-CoA + Glycitin <=> CoA + Malonylglycitin (rxn07533; conditional)
2,7-Dihydroxy-4'-methoxyisoflavanone <=> H2O + H+ + Formononetin (rxn07537; conditional)
NADPH + O2 + H+ + Formononetin <=> H2O + NADP + Calycosin (rxn02156; conditional)
H+ + Daidzein <=> Anhydroglycinol (rxn07539; gapfilling)
S-Adenosyl-L-methionine + Daidzein <=> S-Adenosyl-homocysteine + H+ + Formononetin (rxn04419; conditional)
NADPH + O2 + H+ + Formononetin <=> H2O + NADP + 2'-Hydroformononetin (rxn04415; conditional)
NADPH + 2 H+ + 2'-Hydroformononetin <=> NADP + Vestitone (rxn04417; conditional)
NADPH + H+ + 2'-Hydroxydihydrodaidzein <=> H2O + NADP + (6aR,11aR)-3,9-Dihydroxypterocarpan (rxn07542; conditional)
  requires: pterocarpin synthase (EC 1.1.1.246)
NADPH + O2 + H+ + (6aR,11aR)-3,9-Dihydroxypterocarpan <=> H2O + NADP + (-)-Glycinol (rxn02470; conditional)
DMAPP + (-)-Glycinol <=> PPi + Glyceocarpin (rxn05032; conditional)
NADPH + O2 + H+ + Glyceocarpin <=> 2 H2O + NADP + (-)-Glyceollin II (rxn04974; conditional)
H+ + 7-Hydroxy-2',4',5'-trimethoxyisoflavone <=> 9-Demethylmunduserone (rxn07550; gapfilling)
UDP-glucose + (-)-Medicarpin <=> UDP + H+ + (-)-Medicocarpin (rxn07554; conditional)
Malonyl-CoA + (-)-Medicocarpin <=> CoA + Medicarpin 3-O-glucoside-6'-malonate (rxn07555; conditional)
NADPH + H+ + (+)-Sophorol <=> H2O + NADP + (+)-Maackiain (rxn07562; conditional)
  requires: pterocarpin synthase (EC 1.1.1.246)
NADPH + H+ + (-)-Sophorol <=> H2O + NADP + (-)-Maackiain (rxn07566; conditional)
  requires: pterocarpin synthase (EC 1.1.1.246)
UDP-glucose + (-)-Maackiain <=> UDP + H+ + Trifolirhizin (rxn07567; conditional)
Malonyl-CoA + Trifolirhizin <=> CoA + (-)-Maackiain-3-O-glucosyl-6''-O-malonate (rxn07568; conditional)
NADPH + O2 + H+ + Liquiritigenin <=> H2O + NADP + 2,7,4'-Trihydroxyisoflavanone (rxn07591; conditional)
2,7,4'-Trihydroxyisoflavanone <=> H2O + H+ + Daidzein (rxn05065; conditional)
NADPH + O2 + H+ + Daidzein <=> H2O + NADP + 2'-Hydroxydaidzein (rxn04458; conditional)
NADPH + O2 + H+ + Naringenin <=> H2O + NADP + 2-Hydroxy-2,3-dihydrogenistein (rxn07592; conditional)
2-Hydroxy-2,3-dihydrogenistein <=> H2O + H+ + Genistein (rxn04608; conditional)
S-Adenosyl-L-methionine + Genistein <=> S-Adenosyl-homocysteine + H+ + Biochanin A (rxn02098; conditional)
UDP-glucose + Biochanin A <=> UDP + Biochanin A-beta-D-glucoside (rxn04610; conditional)
Malonyl-CoA + Biochanin A-beta-D-glucoside <=> CoA + H+ + Biochanin A 7-O-(6-O-malonyl-beta-D-glucoside) (rxn04611; conditional)
UDP-glucose + Genistein <=> UDP + Genistin (rxn02099; conditional)
Malonyl-CoA + Genistin <=> CoA + Malonylgenistin (rxn07571; conditional)
NADPH + O2 + H+ + Genistein <=> H2O + NADP + 2'-Hydroxygenistein (rxn04459; conditional)
S-Adenosyl-L-methionine + Genistein <=> S-Adenosyl-homocysteine + Prunetin (rxn04609; conditional)
NADPH + O2 + H+ + Glyceocarpin <=> 2 H2O + NADP + Glyceollin III (rxn04975; conditional)
NADPH + O2 + H+ + 4-Dimethylallylglycinol <=> 2 H2O + NADP + Glyceollin (rxn04976; conditional)
DMAPP + (-)-Glycinol <=> PPi + 4-Dimethylallylglycinol (rxn05033; conditional)
UDP-glucose + Daidzein <=> UDP + Daidzin (rxn07534; conditional)
Malonyl-CoA + Daidzin <=> CoA + Malonyldaidzin (rxn07535; conditional)
S-Adenosyl-L-methionine + Daidzein <=> S-Adenosyl-homocysteine + Isoformononetin (rxn07538; conditional)
UDP-glucose + Formononetin <=> UDP + Ononin (rxn07543; conditional)
Malonyl-CoA + Ononin <=> CoA + Formononetin 7-O-glucoside-6''-O-malonate (rxn07545; conditional)
NADPH + O2 + H+ + Biochanin A <=> H2O + NADP + Pratensein (rxn07590; conditional)

Name of this pathway: Isoflavonoid biosynthesis